ModelSEED model template for mycobacteria. Each reaction is followed by the functional roles that bring it into a model.

ATP + NAD <=> NADH + H+ + 3'-Keto-3'-deoxy-ATP (rxn03938; gapfilling)
L-Tyrosine + 3'-Amino-3'-deoxy-AMP <=> H2O + N6,N6,O-Trimethylpuromycin-5'-phosphate (rxn03941; gapfilling)
Acetyl-CoA + N6,N6,O-Trimethylpuromycin-5'-phosphate <=> CoA + H+ + N-Acetyl-N6,N6,O-tridemethylpuromycin-5'-phosphate (rxn03942; conditional)
S-Adenosyl-L-methionine + N-Acetyl-N6,N6,O-tridemethylpuromycin-5'-phosphate <=> S-Adenosyl-homocysteine + H+ + N-Acetyl-N6,O-didemethylpuromycin-5'-phosphate (rxn03943; conditional)
S-Adenosyl-L-methionine + N-Acetyl-N6,O-didemethylpuromycin-5'-phosphate <=> S-Adenosyl-homocysteine + H+ + N-Acetyl-O-demethylpuromycin-5'-phosphate (rxn03944; conditional)
S-Adenosyl-L-methionine + N-Acetyl-O-demethylpuromycin <=> S-Adenosyl-homocysteine + H+ + N-Acetylpuromycin (rxn03946; conditional)
H2O + N-Acetylpuromycin <=> Acetate + Puromycin (rxn03947; gapfilling)

The pathway above is Puromycin biosynthesis.